Reaction: 1-O-(trans-sinapoyl)-beta-D-glucose + arabidopsis anthocyanin A9 = cyanidin 3-O-[2-O-(2-O-(sinapoyl)-bata-D-xylopyranosyl) 6-O-(4-O-(beta-D-glucopyranosyl)-p-coumaroyl-bata-D-glucopyranoside] 5-O-[6-O-(malonyl) bata-D-glucopyranoside] + H(+) + (E)-sinapate
Mass and charge balanced.
Compounds:
- 1-O-(trans-sinapoyl)-beta-D-glucose (MNXM1106720; chebi:16546), C17H22O10, charge 0, SMILES COC1=CC(/C=C/C(=O)O[C@@H]2O[C@H](CO)[C@@H](O)[C@H](O)[C@H]2O)=CC(OC)=C1O
- arabidopsis anthocyanin A9 (MNXM1368851; seedM:cpd35889), C55H55O29, charge -1, SMILES COC1=CC(/C=C/C(=O)O[C@H]2[C@H](O[C@H]3[C@H](OC4=C(C5=CC=C(O)C(O)=C5)OC5=CC(=O)C=C(O[C@@H]6O[C@H](COC(=O)CC(=O)[O-])[C@@H](O)[C@H](O)[C@H]6O)C5=C4)O[C@H](COC(=O)/C=C/C4=CC=C(O)C=C4)[C@@H](O)[C@@H]3O)OC[C@@H](O)[C@@H]2O)=CC(OC)=C1O
- cyanidin 3-O-[2-O-(2-O-(sinapoyl)-bata-D-xylopyranosyl) 6-O-(4-O-(beta-D-glucopyranosyl)-p-coumaroyl-bata-D-glucopyranoside] 5-O-[6-O-(malonyl) bata-D-glucopyranoside] (MNXM1371297; seedM:cpd29012), C61H65O34, charge -1, SMILES COC1=CC(/C=C/C(=O)O[C@H]2[C@H](O[C@H]3[C@H](OC4=C(C5=CC=C(O)C(O)=C5)OC5=CC(=O)C=C(O[C@@H]6O[C@H](COC(=O)CC(=O)[O-])[C@@H](O)[C@H](O)[C@H]6O)C5=C4)O[C@H](COC(=O)/C=C/C4=CC=C(O[C@@H]5O[C@H](CO)[C@@H](O)[C@H](O)[C@H]5O)C=C4)[C@@H](O)[C@@H]3O)OC[C@@H](O)[C@@H]2O)=CC(OC)=C1O
- H(+) (MNXM1; mnx:PROTON), H, charge 1, SMILES [H+]
- (E)-sinapate (MNXM726760; chebi:30023), C11H11O5, charge -1, SMILES COC1=CC(/C=C/C(=O)[O-])=CC(OC)=C1O

The same reaction in each source database:
- ModelSEED: 1-O-Sinapoyl-beta-D-glucose + arabidopsis anthocyanin A9 = H+ + Sinapate + cyanidin 3-O-[2-O-(2-O-(sinapoyl)-bata-D-xylopyranosyl) 6-O-(4-O-(beta-D-glucopyranosyl)-p-coumaroyl-bata-D-glucopyranoside] 5-O-[6-O-(malonyl) bata-D-glucopyranoside]

Names: cyanidin 3-O-[2"-O-(2"'-O-(sinapoyl) xylosyl) 6"-O-(p-O-(glucosyl)-p-coumaroyl) glucoside] 5-O-[6""-O-(malonyl) glucoside] acylglucose glucosyltransferase

Source identifiers: ModelSEED rxn46332
MetaNetX MNXR196864
